Lcn2: innate immunity interactions
Curated in InnateDB. Organism: Mus musculus.

- HGF interacts with Lcn2 (physical association). coimmunoprecipitation, duct epithelial cell, collecting duct cell line, PMID 15637066; far western blotting, PMID 15637066
- Lcn2 interacts with Cebpb (physical association). electrophoretic mobility supershift assay, stromal cell, bone marrow cell line, PMID 16798734; electrophoretic mobility supershift assay, stromal cell, bone marrow cell line, PMID 19244213; unspecified method, PMID 16798734
- Lcn2 interacts with Cebpb (physical association; Lcn2 dna). electrophoretic mobility supershift assay, stromal cell, bone marrow cell line, PMID 16798734; electrophoretic mobility supershift assay, stromal cell, bone marrow cell line, PMID 19244213; unspecified method, PMID 16798734
- Lcn2 interacts with Cebpd (physical association). electrophoretic mobility supershift assay, stromal cell, bone marrow cell line, PMID 16798734; electrophoretic mobility supershift assay, stromal cell, bone marrow cell line, PMID 19244213
- Lcn2 interacts with Cebpd (physical association; Lcn2 dna). electrophoretic mobility supershift assay, stromal cell, bone marrow cell line, PMID 16798734; electrophoretic mobility supershift assay, stromal cell, bone marrow cell line, PMID 19244213
- Lcn2 interacts with Etv6 (physical association; Lcn2 dna). chromatin immunoprecipitation assays, macrophage, PMID 19299558
- Lcn2 interacts with Ncor2 (physical association; Lcn2 dna). chromatin immunoprecipitation assays, macrophage, PMID 19299558
- Lcn2 interacts with Nfkb1 (physical association). electrophoretic mobility supershift assay, Sertoli cell, testis, PMID 16322095; chromatin immunoprecipitation assays, Sertoli cell, testis, PMID 16322095
- Rela interacts with Lcn2 (physical association). electrophoretic mobility supershift assay, stromal cell, bone marrow cell line, PMID 16798734; electrophoretic mobility supershift assay, Sertoli cell, testis, PMID 16322095; chromatin immunoprecipitation assays, Sertoli cell, testis, PMID 16322095; unspecified method, PMID 16798734